Reaction: H2O + Carbobenzoxy-Gly-Gly-Ala <-> Alanine + Carbobenzoxy-Gly-Gly (SABIO-RK)
MetaNetX Reaction: MNXR130769

Helicoverpa armigera: carboxypeptidase A (EC 3.4.17.1), O97389. Source: Procarboxypeptidase A from the insect pest Helicoverpa armigera and its derived enzyme. Two forms with new functional properties (PMID 12846836).
  H2O + Carbobenzoxy-Gly-Gly-Ala => Alanine + Carbobenzoxy-Gly-Gly; rate law Michaelis-Menten; recombinant; pH 8, 25 °C; Km(Carbobenzoxy-Gly-Gly-Ala) 0.002618 ± 0.00058 M, kcat/Km(Carbobenzoxy-Gly-Gly-Ala) 2400 M^-1 s^-1, kcat 6.25 ± 0.2 s^-1
Rattus norvegicus: carboxypeptidase A (EC 3.4.17.1).
  H2O + Carbobenzoxy-Gly-Gly-Ala => Carbobenzoxy-Gly-Gly + Alanine; rate law Michaelis-Menten; pH 7.5, 25 °C; Km(Carbobenzoxy-Gly-Gly-Ala) 0.00632 ± 0.00078 M, kcat 15.5 ± 1.2 s^-1, kcat/Km(Carbobenzoxy-Gly-Gly-Ala) 3000 M^-1 s^-1
Also curated for: Rattus norvegicus EC 3.4.17.1 carboxypeptidase A (PMID 3182871).